Left side:
- (+)-copalyl diphosphate [5α,9α,10β-labda-8(20),13-dien-15-yl diphosphate(3−)]: CHEBI:58635; formula C20H33O7P2, charge -3; SMILES C=C1CC[C@H]2C(C)(C)CCC[C@]2(C)[C@H]1CC/C(C)=C/COP(=O)([O-])OP(=O)([O-])[O-]
- H2O [water]: CHEBI:15377; formula H2O, charge 0; SMILES O
Right side:
- 13-epi-manool: CHEBI:76944; formula C20H34O, charge 0; SMILES C=C[C@@](C)(O)CC[C@H]1C(=C)CC[C@H]2C(C)(C)CCC[C@]12C
- diphosphate [diphosphate(3−)]: CHEBI:33019; formula HO7P2, charge -3; SMILES O=P([O-])([O-])OP(=O)([O-])O
Reaction SMILES (left to right): [H][C@@]12CCC(=C)[C@H](CC/C(C)=C/COP(=O)([O-])OP(=O)([O-])[O-])[C@@]1(C)CCCC2(C)C.[H]O[H]>>[H][C@]1(CC[C@](C)(O)C=C)C(=C)CC[C@@]2([H])C(C)(C)CCC[C@]12C.O=P([O-])([O-])OP(=O)([O-])O
Status: approved, chemically balanced.

Enzymes curated in Swiss-Prot (1 proteins, 1 organisms):
- Mycobacterium tuberculosis (strain ATCC 25618 / H37Rv): Rv3378c, Tuberculosinyl adenosine transferase (P9WJ61; experimental; PMID:21290071)

Literature: PMID:21290071

These participants make up RHEA:40015: (+)-copalyl diphosphate + H2O = 13-epi-manool + diphosphate
Cross-references: MetaCyc RXN-12988
